# fatty acid elongase 2
KEGG ortholog K10245
Symbol: ELO2
EC: 2.3.1.199

Reactions catalysed
* Malonyl-CoA + Palmitoyl-CoA <=> 3-Oxostearoyl-CoA + CoA + CO2 (R07758)
* Hexadecanoyl-[acp] + Malonyl-[acyl-carrier protein] <=> 3-Oxostearoyl-[acp] + Acyl-carrier protein + CO2 (R07762)
* Malonyl-CoA + Acyl-CoA <=> 3-Oxoacyl-CoA + CoA + CO2 (R09419)
* Very-long-chain acyl-CoA + Malonyl-CoA <=> Very-long-chain 3-oxoacyl-CoA + CO2 + CoA (R10825)

Pathways
* Fatty acid elongation (map00062)
* Biosynthesis of unsaturated fatty acids (map01040)
* Metabolic pathways (map01100)
* Biosynthesis of secondary metabolites (map01110)
* Fatty acid metabolism (map01212)

Modules
* Fatty acid elongation in endoplasmic reticulum (M00415)

Functional classification
* KEGG Orthology (KO) > Brite Hierarchies > Protein families: metabolism > Lipid biosynthesis proteins
* Enzymes > 2. Transferases > 2.3  Acyltransferases > 2.3.1  Transferring groups other than aminoacyl groups > 2.3.1.199  very-long-chain 3-oxoacyl-CoA synthase
* Lipid biosynthesis proteins > Elongase > LCFA

Genes in model organisms
* Saccharomyces cerevisiae (budding yeast): ELO2, ELO1
* Schizosaccharomyces pombe (fission yeast): elo1

Cross-references
* GO: 0009922

References
* Toke DA and Martin CE. Isolation and characterization of a gene affecting fatty acid elongation in Saccharomyces cerevisiae. J Biol Chem 271:18413-22 (1996) PMID:8702485
* Oh CS et al. ELO2 and ELO3, homologues of the Saccharomyces cerevisiae ELO1 gene, function in fatty acid elongation and are required for sphingolipid formation. J Biol Chem 272:17376-84 (1997) PMID:9211877
